PGAP3 (Homo sapiens): relations recorded in Comparative Toxicogenomics Database
Pathway Commons computed the links between genes from records about chemicals. Many just mean that two genes share a chemical or a treatment in the cited papers.

PGAP3 has its expression controlled by INS [PMID 28628672]; NOG [PMID 27188386]; TGFB1 [PMID 30165855].
PGAP3 is affected by 17beta-estradiol [PMID 30165855]; 2-methylcholine [PMID 21179406]; 3-isobutyl-1-methyl-7H-xanthine [PMID 28628672]; Aflatoxin B2 alpha [PMID 30157460]; acrolein [PMID 32699268]; acrylamide [PMID 32763439]; alpha-pinene [PMID 32699268]; benzo[a]pyrene [PMID 22316170, 26001963, 26238291]; beta-naphthoflavone [PMID 32858204]; bisphenol A [PMID 28628672]; cyclosporin A [PMID 25562108]; dexamethasone [PMID 28628672]; dicrotophos [PMID 28302478]; dorsomorphin [PMID 27188386]; indometacin [PMID 28628672]; methylmercury chloride [PMID 28001369]; ozone [PMID 32699268]; paracetamol [PMID 29067470]; urethane [PMID 28818685]; valproic acid [PMID 25979313, 26272509, 27188386, 29154799]; volatile organic compound [PMID 32699268].